Variant: SLC38A3 mutation
KEGG variant 10991v1, Homo sapiens
Type: Loss of function
Gene: SLC38A3  sodium-coupled neutral amino acid transporter 3

Variations:
mutations; OmimVar: 604437

Networks:
Neuroactive ligand signaling (nt06544)

Diseases:
Early infantile epileptic encephalopathy (H00606)

References:
Marafi D et al. Biallelic variants in SLC38A3 encoding a glutamine transporter cause epileptic encephalopathy. Brain 145:909-924 (2022) doi:10.1093/brain/awab369
